Organism: Glaesserella parasuis serovar 5 (strain SH0165) (Haemophilus parasuis)

Member: Anhydro-N-acetylmuramic acid kinase, gene anmK (HAPS_0706), UniProt B8F4V0, EC 2.7.1.170
  1,6-anhydro-N-acetyl-beta-muramate + ATP + H2O = N-acetyl-D-muramate 6-phosphate + ADP + H(+) [RHEA:24952]
  Function: Catalyzes the specific phosphorylation of 1,6-anhydro-N-acetylmuramic acid (anhMurNAc) with the simultaneous cleavage of the 1,6-anhydro ring, generating MurNAc-6-P. Is required for the utilization of anhMurNAc either imported from the medium or derived from its own cell wall murein, and thus plays a role in cell wall recycling.
  Evidence for the pathway: by sequence model
Member: N-acetylmuramic acid 6-phosphate etherase, gene murQ (HAPS_0707), UniProt B8F4V1, EC 4.2.1.126
  N-acetyl-D-muramate 6-phosphate + H2O = N-acetyl-D-glucosamine 6-phosphate + (R)-lactate [RHEA:26410]
  Function: Specifically catalyzes the cleavage of the D-lactyl ether substituent of MurNAc 6-phosphate, producing GlcNAc 6-phosphate and D-lactate. Together with AnmK, is also required for the utilization of anhydro-N-acetylmuramic acid (anhMurNAc) either imported from the medium or derived from its own cell wall murein, and thus plays a role in cell wall recycling.
  Evidence for the pathway: by sequence model

Pathway: 1,6-anhydro-N-acetylmuramate degradation (amino-sugar metabolism) in Glaesserella parasuis serovar 5 (strain SH0165) (Haemophilus parasuis).
